CPD0-2352 (cpd26470) in ModelSEED biochemistry

Synonyms: a tRNA precursor with a 5' extension and a short 3' extension

MetaCyc CPD0-2352

Formed in:
- CPD0-2351 <=> CPD0-2352 + Nucleoside-Monophosphates (rxn26401, EC 3.1.13.1)
- (nothing) <=> CPD0-2352 (rxn26408, EC 3.1.26.12)
- H2O + CPD0-2351 <=> CPD0-2352 + Nucleoside-Monophosphates (rxn40757, EC 3.1.13.1)
- H2O <=> CPD0-2352 (rxn42660)
Consumed in:
- CPD0-2352 <=> CPD0-2353 + ssRNAs (rxn17834, EC 3.1.26.5)
- Phosphate + CPD0-2352 <=> CPD0-2354 + Ribonucleoside-Diphosphates (rxn26404, EC 2.7.7.56)
- CPD0-2352 <=> CPD0-2354 + Ribonucleoside-Monophosphates (rxn26406, EC 3.1.13.5)
- H2O + CPD0-2352 <=> CPD0-2353 + tRNA-fragment (rxn48202)